Reaction: N-[[(hexahydrocyclopenta[c]pyrrol-2(1H)-yl)amino]carbonyl]-4-(hydroxymethyl)-Benzenesulfonamide [side 1] + H(+) [side 2] + ADP [side 2] + phosphate [side 2] = N-[[(hexahydrocyclopenta[c]pyrrol-2(1H)-yl)amino]carbonyl]-4-(hydroxymethyl)-Benzenesulfonamide [side 2] + ATP [side 2] + H2O [side 2]
Mass and charge balanced. Transport between compartments.
Compounds:
- N-[[(hexahydrocyclopenta[c]pyrrol-2(1H)-yl)amino]carbonyl]-4-(hydroxymethyl)-Benzenesulfonamide (MNXM128034; chebi:188229), C15H21N3O4S, charge 0, SMILES O=C(NN1CC2CCCC2C1)NS(=O)(=O)C1=CC=C(CO)C=C1
- H(+) (MNXM1; mnx:PROTON), H, charge 1, SMILES [H+]
- ADP (MNXM40333; chebi:456216), C10H12N5O10P2, charge -3, SMILES NC1=NC=NC2=C1N=CN2[C@@H]1O[C@H](COP(=O)([O-])OP(=O)([O-])[O-])[C@@H](O)[C@H]1O
- phosphate (MNXM9; chebi:43474), HO4P, charge -2, SMILES [H]OP(=O)([O-])[O-]
- ATP (MNXM3; chebi:30616), C10H12N5O13P3, charge -4, SMILES NC1=NC=NC2=C1N=CN2[C@@H]1O[C@H](COP(=O)([O-])OP(=O)([O-])OP(=O)([O-])[O-])[C@@H](O)[C@H]1O
- H2O (WATER; mnx:WATER), H2O, charge 0, SMILES [H]O[H]

The same reaction in each source database:
- BiGG: ADP C10H12N5O10P2 [cytosol] + H+ [cytosol] + Phosphate [cytosol] + Methyl-hydroxy-gliclazide [extracellular] = ATP C10H12N5O13P3 [cytosol] + H2O H2O [cytosol] + Methyl-hydroxy-gliclazide [cytosol]
- VMH: Water [cytosol] + ATP [cytosol] + Methyl-hydroxy-gliclazide [cytosol] => h [cytosol] + ADP [cytosol] + hydrogenphosphate [cytosol] + Methyl-hydroxy-gliclazide [extracellular]

Names: Excretion of Methyl-hydroxy-gliclazide into bile

Source identifiers: BiGG MHGLZABCt, VMH MHGLZABCt
MetaNetX MNXR159683
